Regulated entity: WARS2
Type: protein
Organism: Homo sapiens
Identifier: Q9UGM6
Protein name: Tryptophan--tRNA ligase, mitochondrial

Curated causal relations that act on it:
1. ATF4 (Cyclic AMP-dependent transcription factor ATF-4) increases the expression of WARS2 by transcriptional regulation.
  Evidence (PMID 33384352; Homo sapiens): QRICH1 promotes the expression of translation-related genes. our combined ChIP-seq and RNA-seq analyses identified that QRICH1 and ATF4 were enriched at the promoters of these specific tRNA synthetases, and that ER stress positively regulated their transcription (Fig. 4I). Together, these findings suggest that QRICH1 and ATF4 modulate tRNA metabolic processes to promote secreted protein synthesis during ER stress.
2. QRICH1 (Transcriptional regulator QRICH1) increases the expression of WARS2 by transcriptional regulation.
  Evidence (PMID 33384352; Homo sapiens): QRICH1 promotes the expression of translation-related genes. our combined ChIP-seq and RNA-seq analyses identified that QRICH1 and ATF4 were enriched at the promoters of these specific tRNA synthetases, and that ER stress positively regulated their transcription (Fig. 4I). Together, these findings suggest that QRICH1 and ATF4 modulate tRNA metabolic processes to promote secreted protein synthesis during ER stress.